sphingosine phosphorylcholine
Rattus norvegicus, Comparative Toxicogenomics Database, MeSH C005356

Effects on cell and tissue processes:
- Indomethacin inhibits the reaction [sphingosine phosphorylcholine results in increased renal sodium excretion], in Kidney (PMID 16521006)
- Pertussis Toxin inhibits the reaction [sphingosine phosphorylcholine results in increased renal sodium excretion], in Kidney (PMID 16521006)
- sphingosine phosphorylcholine results in increased renal sodium excretion, in Kidney (PMID 16521006)
